An enzyme

This enzyme is Transferred to 1.12.7.2.
EC 1.18.3.1
Class: Oxidoreductases > Acting on iron-sulfur proteins as donors > With H+ as acceptor (deleted sub-subclass)

[Comment]
  Transferred entry: hydrogenase. Now EC 1.12.7.2, ferredoxin hydrogenase

[History]
  EC 1.18.3.1 created 1978, deleted 1984
